MNXR194379: reaction in the MetaNetX namespace

Reaction: (3Z,5E)-dodecadienoate + H(+) + CoA = (3Z,5E)-dodecadienoyl-CoA + H2O
Mass and charge balanced.
Compounds:
- (3Z,5E)-dodecadienoate (MNXM1119406; chebi:156334), C12H19O2, charge -1, SMILES CCCCCC/C=C/C=C\CC(=O)[O-]
- H(+) (MNXM1; mnx:PROTON), H, charge 1, SMILES [H+]
- CoA (MNXM727276; chebi:57287), C21H32N7O16P3S, charge -4, SMILES CC(C)(COP(=O)([O-])OP(=O)([O-])OC[C@H]1O[C@@H](N2C=NC3=C2N=CN=C3N)[C@H](O)[C@@H]1OP(=O)([O-])[O-])[C@@H](O)C(=O)NCCC(=O)NCCS
- (3Z,5E)-dodecadienoyl-CoA (MNXM36088; chebi:156333), C33H50N7O17P3S, charge -4, SMILES CCCCCC/C=C/C=C\CC(=O)SCCNC(=O)CCNC(=O)[C@H](O)C(C)(C)COP(=O)([O-])OP(=O)([O-])OC[C@H]1O[C@@H](N2C=NC3=C2N=CN=C3N)[C@H](O)[C@@H]1OP(=O)([O-])[O-]
- H2O (WATER; mnx:WATER), H2O, charge 0, SMILES [H]O[H]

The same reaction in each source database:
- Rhea 65172: (3Z,5E)-dodecadienoyl-CoA + H2O = (3Z,5E)-dodecadienoate + CoA + H(+)
